Pathway: Macrophage: IL1 beta
Organism: Homo sapiens
SIGNOR pathway: SIGNOR-MacroIL1

IL1-type cytokines are major mediators of innate immune responses, and the blockade of the founding members IL-1alpha or IL-1beta by the interleukin-1 receptor antagonist (IL1RA) demonstrated a central role of IL1 in a number of human autoinflammatory diseases. IL-1alpha or IL-1beta rapidly increase mRNA expression of hundreds of genes in multiple different cell types. In response to the ligand, a complex sequence of combinatorial phosphorylation and ubiquitination events results in the activation of nuclear factor kappaB signaling which induces the expression of canonical IL1 target genes. IL6 can be transcribed via several transcription factors. NF-kB, activated by IL1 pathway, can bind the promoter of IL6. ATF2 transcription factor also, phosphorylated by JNK, can bind the IL6 promoter enhancing its transcription.

Causal relations, from stimulus to outcome:
RELA (Transcription factor p65) is a component of NfKb-p65/p50 (complex).
  Evidence (PMID 9450761; Homo sapiens): Here we report the crystal structure at 2.9 a resolution of the p50/p65 heterodimer bound to the kappab dna

IL1A (Interleukin-1 alpha) up-regulates the activity of IL1R1 by binding.
  Evidence (PMID 9565970; Homo sapiens, brain cancer cell): Il-1ri is responsible for il-1 signaling
  Evidence (PMID 7964161; Homo sapiens, monocyte): Interleukin-1 receptor (il-1r) is a cytokine receptor which binds interleukin 1.

IL1A up-regulates Inflammation (phenotype) (indirect).
  Evidence (PMID 21304099; Homo sapiens): Interleukin-1 in the pathogenesis and treatment of inflammatory diseases

IRF3 (Interferon regulatory factor 3) increases the expression of IL6 by transcriptional regulation.
  Evidence (PMID 27337441; Mus musculus, macrophage): Recent reports show that in mice the microbiome, comprising commensal microorganisms that colonize body surfaces, promotes a partial and low-grade M1-like phenotype in macrophages throughout the body, including those in lymphoid organs (119, 120). This M1-like priming of macrophages induces chromatin remodeling with increased H3K4me3 marks at Ifnb, Il6, and Tnf promoters, which is associated with increased binding of NF-κB p65, IRF3, and Pol II upon cell stimulation

IL6 (Interleukin-6) up-regulates Inflammation (phenotype) (indirect).
  Evidence (PMID 18231581; Homo sapiens): Induction and over-production of proinflammatory cytokines and chemokines, such as IL-6, IL-8, TNF-a and INF-c, were considered to be main mediators in the pathogenesis of SARS

IL1R1 (Interleukin-1 receptor type 1) up-regulates Inflammation (phenotype) (indirect).
  Evidence (PMID 21304099; Homo sapiens): The Il-1 family of ligands and receptors is primarily associated with acute and chronic inflammation.

IL1R1 up-regulates the activity of MYD88 by binding.
  Evidence (PMID 10217414; Homo sapiens, EL-4 cell): Interleukin-1 (il-1) stimulates the association of the il-1 receptor-associated protein kinase (irak) with the heterodimer of il-iri and il-iracp via the adapter protein myd88.

IL1R1 up-regulates the activity of IRAK1 (indirect).
  Evidence (PMID 14625308; Homo sapiens, HEK-293 cell): Formation of the signaling il-1 receptor complex results in the activation and hyperphosphorylation of irak-1.

IL1R1 up-regulates the activity of IL1RAP by binding.
  Evidence (PMID 10854325; Homo sapiens, HEK-293 cell): Binding of IL-1 to its receptor results in rapid assembly of a membrane-proximal signalling complex that consists of two different receptor chains (IL-1Rs), IL-1RI and IL-1RAcP, the adaptor protein MyD88, the serine/threonine kinase IRAK and a new protein, which we have named Tollip. Here we show that, before IL-1β treatment, Tollip is present in a complex with IRAK, and that recruitment of Tollip–IRAK complexes to the activated receptor complex occurs through association of Tollip with IL-1RAcP. Co-recruited MyD88 then triggers IRAK autophosphorylation, which in turn leads to rapid dissociation of IRAK from Tollip (and IL-1Rs)

IL1R1 up-regulates the activity of NfKb-p65/p50 (complex) (indirect).
  Evidence (PMID 9625767; Homo sapiens): Il-1 binding to its receptor triggers a cascade of signaling events, including activation of the stress-activated mitogen-activated protein (map) kinases, c-jun nh2-terminal kinase (jnk) and p38 map kinase, as well as transcription factor nuclear factor kappab (nf-kappab)

IL1R1 up-regulates the activity of JNK (protein family) by phosphorylation.
  Evidence (PMID 9625767; Homo sapiens, macrophage; inferred from 70% of family members): Il-1 binding to its receptor triggers a cascade of signaling events, including activation of the stress-activated mitogen-activated protein (map) kinases, c-jun nh2-terminal kinase (jnk) and p38 map kinase, as well as transcription factor nuclear factor kappab (nf-kappab

IRAK1 (Interleukin-1 receptor-associated kinase 1) up-regulates the activity of IRAK1 by phosphorylation at Thr387 (RTQTVRGtLAYLPEE), Thr209 (LCEISRGtHNFSEEL), Thr66 (CERSGQRtASVLWPW), Ser376 (GSSPSQSsMVARTQT).
  Evidence (PMID 14625308; Homo sapiens): Sequential autophosphorylation steps in the interleukin-1 receptor-associated kinase-1 regulate its availability as an adapter in interleukin-1 signalingthis identifies irak-1 as a novel type of adapter protein, which employs its own kinase activity to introduce negative charges adjacent to the protein interaction domain, which anchors irak-1 at the active receptor complex. Thus, irak-1 regulates its own availability as an adapter molecule by sequential autophosphorylation.
  Evidence (PMID 11960013; in vitro): In vitro the IRAK-1 activation loop is a good substrate for IRAK-4, and that T387 and S376 are the main sites of phosphorylation by both IRAK-1 and IRAK-4.
  Evidence (PMID 14625308; Homo sapiens, HEK-293 cell): Sequential autophosphorylation steps in the interleukin-1 receptor-associated kinase-1 regulate its availability as an adapter in interleukin-1 signalingthis identifies irak-1 as a novel type of adapter protein, which employs its own kinase activity to introduce negative charges adjacent to the protein interaction domain, which anchors irak-1 at the active receptor complex. Thus, irak-1 regulates its own availability as an adapter molecule by sequential autophosphorylation
  Evidence (PMID 12138165; Chlorocebus aethiops, COS-1 cell): T66E mutations interfered with the ability of IRAK to autophosphorylate. Thr-66 mutations abolished the capacity of IRAK to dimerize.

IRAK1 up-regulates the activity of TRAF6 by binding.
  Evidence (PMID 8837778; Homo sapiens, HEK-293 cell): Il-1 treatment of 293 cells induces the association of traf6 with irak.
  Evidence (PMID 12242293; Homo sapiens): We now find that the phosphorylated IRAK in turn recruits TRAF6 to the receptor complex (complex I), which differs from the previous concept that IRAK interacts with TRAF6 after it leaves the receptor. IRAK then brings TRAF6 to TAK1

MYD88 (Myeloid differentiation primary response protein MyD88) up-regulates the activity of IRAK1 by binding.
  Evidence (PMID 39619146; Homo sapiens, intestinal epithelial cell): MyD88 recruits and activates IL-1 receptor-associated kinase-1 (IRAK-1), which subsequently leads to the activation of TNF receptor-associated factor 6 (TRAF6).
  Evidence (PMID 10217414; Mus musculus, EL-4 cell): Interleukin-1 (il-1) stimulates the association of the il-1 receptor-associated protein kinase (irak) with the heterodimer of il-iri and il-iracp via the adapter protein myd88. Myd88 binds to both irak (il-1 receptor-associated kinase) and the heterocomplex (the signaling complex) of the two receptor chains and thereby mediates the association of irak with the receptor.

MYD88 up-regulates the activity of TRAF6 by binding.
  Evidence (PMID 28404732; Homo sapiens): In innate immunity, nearly all Toll-like receptors (TLRs), as well as the receptors of the interleukin 1 (IL-1) family of cytokines, initiate signaling by recruiting the adaptor protein MyD88. This is followed by the interaction of IL-1-receptor (IL-R)-associated kinase 4 (IRAK4) with MyD88 and then the interaction of other IRAK family members with IRAK4, to form an oligomeric complex, termed the Myddosome (8, 9). IRAK1 and IRAK2 can then interact with TRAF6 (10, 11) and induce TRAF6 dimerization (12), which triggers the activation of its E3 ligase activity

IL1RAP (Interleukin-1 receptor accessory protein) up-regulates IL1R1 by binding.
  Evidence (PMID 12530978; Homo sapiens): Here we report that the soluble form of the il-1 receptor accessory protein (acp) increases the affinity of binding of human il-1alpha and il-1beta to the soluble human type ii il-1 receptor by approximately 100-fold,

NfKb-p65/p50 (complex: NFKB1, RELA) increases the expression of IL6 by transcriptional regulation (indirect).
  Evidence (PMID 20219869; Homo sapiens, skeletal muscle): Once in the nucleus, NF-kB can induce the transcription of iNOS, TNF-alpha, and IL-1, which may then promote further NF-kB activation, as well as elevate the expression of other inflammatory mediators such as CCL2 and IL-6.

NfKb-p65/p50 (complex) up-regulates Inflammation (phenotype) (indirect).
  Evidence (PMID 25309941): Following GSK3β activation, NF-κB is translocated from the cytoplasm to the nucleus and binds transcriptional sites with CBP leading to an increase in the transcription of pro-inflammatory cytokines (IL-1β, TNF-α, and IL-6).
  Evidence (PMID 24168260; Homo sapiens): NF-κB, which can be activated by mitogen-activated protein kinases (MAPKs) (12), is responsible for the transcription of inflammatory factors and profibrotic cytokines, which promote an inflammatory response and fibrosis
  Evidence (PMID 20457564; Homo sapiens): The nuclear factor NF-kappaB pathway has long been considered a prototypical proinflammatory signaling pathway, largely based on the role of NF-kappaB in the expression of proinflammatory genes including cytokines, chemokines, and adhesion molecules.

NfKb-p65/p50 (complex) up-regulates IL6 by transcriptional regulation (indirect).
  Evidence (PMID 20086235; Homo sapiens, macrophage): Both NF-κBs bind to a conserved DNA motif (80) that is found in numerous IL-1–responsive genes, in particular the ones encoding IκBα (81), IL-6 (82), IL-8 (18, 83,84), monocyte chemoattractant protein 1 (MCP1) (28), and cyclooxygenase 2 (COX2)

NfKb-p65/p50 (complex) increases the expression of TP53 (indirect).
  Evidence (PMID 15044535; Homo sapiens): These results indicate that nf-kb actions occur upstream of p53 to regulate both p53 levels and activity.

NfKb-p65/p50 (complex) increases the expression of CCL2 by transcriptional regulation (indirect).
  Evidence (PMID 20219869; Homo sapiens, skeletal muscle): Once in the nucleus, NF-kB can induce the transcription of iNOS, TNF-alpha, and IL-1, which may then promote further NF-kB activation, as well as elevate the expression of other inflammatory mediators such as CCL2 and IL-6.

NfKb-p65/p50 (complex) increases the expression of IL1B by transcriptional regulation (indirect).
  Evidence (PMID 20219869; Homo sapiens, skeletal muscle): Once in the nucleus, NF-kB can induce the transcription of iNOS, TNF-alpha, and IL-1, which may then promote further NF-kB activation, as well as elevate the expression of other inflammatory mediators such as CCL2 and IL-6.

NfKb-p65/p50 (complex) up-regulates the quantity of IL1B by transcriptional regulation.
  Evidence (PMID 8021507; Homo sapiens, U-937 cell): In these studies, we show that NF-kappa B induces transcription from the human pro-IL-1 beta (IL-1 beta) gene.

NfKb-p65/p50 (complex) up-regulates CCL2 by transcriptional regulation (indirect).
  Evidence (PMID 20086235; Homo sapiens, macrophage): Both NF-κBs bind to a conserved DNA motif (80) that is found in numerous IL-1–responsive genes, in particular the ones encoding IκBα (81), IL-6 (82), IL-8 (18, 83,84), monocyte chemoattractant protein 1 (MCP1) (28), and cyclooxygenase 2 (COX2)

JNK (protein family: MAPK8, MAPK9, MAPK10) up-regulates the activity of AP1 (complex) by binding.
  Evidence (PMID 24315690; Homo sapiens): In addition to the possible regulation of the transcription factor c-Jun by phosphorylation via the c-Jun N-terminal kinase (JNK) or the kinases ERK1, ERK2 and GSK3β, further signaling pathways lead to an up-regulation of c-Jun protein and thus AP-1 activity

JNK (protein family) up-regulates ATF2 by phosphorylation at Thr69 (SVIVADQtPTPTRFL), Thr71 (IVADQTPtPTRFLKN).
  Evidence (PMID 15916964; Homo sapiens): Phosphorylation of atf2 by jnk/p38 on thr69/71 is prerequisite to its transcriptional activities

JNK (protein family) up-regulates TP53 by phosphorylation.
  Evidence (PMID 14699954; Homo sapiens; inferred from 70% family members): The targets of jnk include the transcription factors p53. P75ntr-mediated apoptosis was shown to be dependent of p53

IL1B (Interleukin-1 beta) increases the expression of IL6 by transcriptional regulation (indirect).
  Evidence (PMID 32446778; Homo sapiens; doi: 10.1016/j.cytogfr.2020.05.003): Interleukin-6 (IL-6) deserves a more extensive discussion in view of its involvement in the coronavirus-induced cytokine storm. The production of this cytokine is increased by IL-1β and tumor necrosis factor (TNF- α)

IL1B up-regulates the activity of IL1R1 by binding.
  Evidence (PMID 24166242; Homo sapiens, macrophage): Pro-IL-1beta, mIL-1beta and mIL-beta all bind to IL-1RI, which recruits the IL-1 receptor accessory protein (IL-1RAcP) as a co-receptor.

IL1B up-regulates IL1R1 by binding.
  Evidence (PMID 9625767; Homo sapiens, skin): Il-1 binding to its receptor triggers a cascade of signaling events, including activation of the stress-activated mitogen-activated protein (map) kinases, c-jun nh2-terminal kinase (jnk) and p38 map kinase, as well as transcription factor nuclear factor kappab (nf-kappab).

IL1B up-regulates IL1RAP by binding.
  Evidence (PMID 9820540; Homo sapiens): The recently described il-1r accessory protein (il-1r acp) interacts with il-1beta and the il-1 type-ir (il-1ri).

IL1B down-regulates IL1R2 by binding.
  Evidence (PMID 8332913; Homo sapiens, monocyte): Interleukin-1 (il-1) interacts with cells through two types of binding molecules, il-1 type i receptor (il-1r i) and il-1r ii. Il-1r ii inhibits il-1 activity by acting as a decoy target for il-1

TP53 (Cellular tumor antigen p53) increases the expression of IL6 by transcriptional regulation (indirect).
  Evidence (PMID 24737129; Homo sapiens, macrophage): We have identified a novel role for p53 that is specific to the regulation of several pro-inflammatory genes in human macrophages, including IL-6, IL-8 and CXCL1. Importantly, NF-κB co-activation is essential for this regulation

CCL2 (C-C motif chemokine 2) up-regulates Inflammation (phenotype) (indirect).
  Evidence (PMID 32446778; Homo sapiens): In this scenario,the release by immune effector cells of large amounts of pro-in-flammatory cytokines (IFNα, IFNγ, IL-1β, IL-6, IL-12, IL-18, IL-33,TNFα, TGFβ) and chemokines (CXCL10, CXCL8, CXCL9, CCL2, CCL3,CCL5) precipitates and sustains the aberrant systemic inflammatory response.

ATF2 (Cyclic AMP-dependent transcription factor ATF-2) up-regulates IL6 by transcriptional regulation (indirect).
  Evidence (PMID 20086235; Homo sapiens, macrophage): JNK phosphorylates proteins that are part of AP-1, in particular c-Jun and activating transcription factor 2 (ATF-2). With dominant-negative mutants, antisense RNA, inhibitors, and genetic ablation, it has been shown that JNK and c-Jun play a major role in IL-1–induced expression of genes encoding IL-6 and IL-8 and other IL-1–responsive genes

TRAF6 (TNF receptor-associated factor 6) destabilizes IL1R1 by ubiquitination.
  Evidence (PMID 19232518; Homo sapiens): We found that of all TRAFs and E3 ligases examined, TRAF6 preferentially ubiquitinated IL-1R1.

TRAF6 up-regulates the activity of IRAK1 by ubiquitination at Lys134 (AEAWSPRkLPSSAST), Lys180 (SPAPSSTkPGPESSV).
  Evidence (PMID 18347055; Homo sapiens, HEK-293 cell): K63-linked polyubiquitination of proximal signaling proteins is a common mechanism used by diverse innate immune receptors for recruiting IKK and activating NF-_B

TRAF6 up-regulates the activity of TRAF6 by ubiquitination.
  Evidence (PMID 18758450; Homo sapiens): Here we report that the ubiquitin ligase (e3) traf6 interacts with a consensus motif present in tbetari. The tbetari-traf6 interaction is required for tgf-beta-induced autoubiquitylation of traf6 and subsequent activation of the tak1-p38/jnk pathway, which leads to apoptosis.
  Evidence (PMID 17135271; Homo sapiens, HEK-293 cell): These data establish a signaling cascade in which regulated site-specific Lys-63-linked TRAF6 auto-ubiquitination is the critical upstream mediator of IKK.

TRAF6 up-regulates the activity of TP53 by ubiquitination at Lys24 (ETFSDLWkLLPENNV).
  Evidence (PMID 27818144; Homo sapiens): Here, we show that TRAF6 E3 ligase is a crucial factor to restrict mitochondrial translocation of p53 and spontaneous apoptosis by promoting K63-linked ubiquitination of p53 at K24 in cytosol, and such ubiquitination limits the interaction between p53 and MCL-1/BAK. We mutated every conserved lysine (K) residue on p53 and found that TRAF6 preferentially ubiquitinates p53 at K24 in the in vivo ubiquitination assay (XREF_FIG, XREF_SUPPLEMENTARY, XREF_SUPPLEMENTARY and XREF_SUPPLEMENTARY).

TRAF6 up-regulates the activity of MAP3K7 by ubiquitination at Lys34 (NFEEIDYkEIEVEEV).
  Evidence (PMID 18758450; Homo sapiens): Intriguingly, TGF-beta-induced TRAF6-mediated Lys 63-linked polyubiquitylation of TAK1 Lys 34 correlates with TAK1 activation. Our data show that TGF-beta specifically activates TAK1 through interaction of TbetaRI with TRAF6, whereas activation of Smad2 is not dependent on TRAF6.

AP1 (complex: FOS, JUN) up-regulates IL6 by transcriptional regulation (indirect).
  Evidence (PMID 20086235; Homo sapiens, macrophage): JNK phosphorylates proteins that are part of AP-1, in particular c-Jun and activating transcription factor 2 (ATF-2). With dominant-negative mutants, antisense RNA, inhibitors, and genetic ablation, it has been shown that JNK and c-Jun play a major role in IL-1–induced expression of genes encoding IL-6 and IL-8 and other IL-1–responsive genes

AP1 (complex) up-regulates the activity of CCL2 by transcriptional regulation.
  Evidence (PMID 21561061; Homo sapiens): 3b Potentiates AP-1-Dependent MCP-1 Promoter Activity

MAP3K7 (Mitogen-activated protein kinase kinase kinase 7) up-regulates the activity of NfKb-p65/p50 (complex) (indirect).
  Evidence (PMID 9480845; Homo sapiens): Overexpression of tak1 together with its activator protein, tak1 binding protein 1 (tab1), induced the nuclear translocation of nf-kappa b p50/p65 heterodimer accompanied by the degradation of i kappa b alpha and i kappa b beta, and the expression of kappa b-dependent reporter gene...[]...These Results suggest that tak1 induces nf-kappa b activation through a novel nik-independent signaling pathway

MAP3K7 up-regulates the activity of MAP3K7 by phosphorylation at Ser192 (HMTNNKGsAAWMAPE), Thr178 (LKICDFGtACDIQTH), Thr184 (GTACDIQtHMTNNKG), Thr187 (CDIQTHMtNNKGSAA).
  Evidence (PMID 10702308; Homo sapiens): A mutant of TAK1 that lacks kinase activity is not phosphorylated either following IL-1 treatment or when coexpressed with TAB1, indicating that TAK1 phosphorylation is due to autophosphorylation. Furthermore, mutation to alanine of a conserved serine residue (Ser-192) in the activation loop between kinase domains VII and VIII abolishes both phosphorylation and activation of TAK1. These results suggest that IL-1 and ectopic expression of TAB1 both activate TAK1 via autophosphorylation of Ser-192.
  Evidence (PMID 20538596; in vitro): Analyses of phosphorylation site mutants of the activation segment indicate that autophosphorylation of Ser-192 precedes TAB1 phosphorylation and is followed by sequential phosphorylation of Thr-178, Thr-187, and finally Thr-184. Finally, we present a model for the chronological order of events governing TAB1-induced TAK1 autoactivation.

MAP3K7 up-regulates the activity of IKK-complex (complex) by phosphorylation.
  Evidence (PMID 21232017; Homo sapiens): Tak1 become activated and then phosphorilates and activates ikk2 whic in turn now phosphorylates ikba, marking it for k48-ubiquitination and proteasomal degradation.
  Evidence (PMID 21133840; Homo sapiens): RIP-1 recruitment of MEKK-3 and transforming growth factor-beta (TGFbeta)-activated kinase (TAK1) subsequently activates the IKK (inhibitor of κB kinase) complex

MAP3K7 up-regulates IKK-complex (complex) by phosphorylation.
  Evidence (PMID 11460167; Homo sapiens): Tak1 kinase complex phosphorylates and activates ikk in a manner that depends on traf6 and ubc13-uev1a

MAP3K7 destabilizes NFKBIA (indirect).
  Evidence (PMID 9480845; Homo sapiens, HeLa cell): Overexpression of tak1 together with its activator protein, tak1 binding protein 1 (tab1), induced the nuclear translocation of nf-kappa b p50/p65 heterodimer accompanied by the degradation of i kappa b alpha and i kappa b beta, and the expression of kappa b-dependent reporter gene.

NFKBIA (NF-kappa-B inhibitor alpha) down-regulates the activity of NfKb-p65/p50 (complex) by binding.
  Evidence (PMID 9914500; Homo sapiens): In nonstimulated cells, nf-kappab is present in the cytosol where it is complexed to its inhibitor ikappab however, we found that only one of the activities, namely the ikk1/2 complex, exists as a pre-assembled kinase-substrate complex in which the ikks are directly or indirectly associated with several nf-kappab-related and ikappab-related proteins: rela, relb, crel, p100, p105, ikappa balpha, ikappa bbeta and ikappa bepsilon.
  Evidence (PMID 1340770; Homo sapiens): Nf-kappa b is an inducible transcription factor comprised of a 50-kd (p50) and a 65-kd (p65) subunit. Induction of nf-kappa b activity, which is a critical event in many signal transduction pathways, involves release from a cytoplasmic inhibitory protein, i kappa b, followed by translocation of the active transcription factor complex into the nucleus. we demonstrate by in vitro and in vivo methods that the recently cloned i kappa b/mad-3 interacts with both the p50 and p65 subunits of nf-kappa b

NFKBIA up-regulates the activity of RELA by binding; target in NfKb-p65/p50.
  Evidence (PMID 1340770; Homo sapiens): Nf-kappa b is an inducible transcription factor comprised of a 50-kd (p50) and a 65-kd (p65) subunit. Induction of nf-kappa b activity, which is a critical event in many signal transduction pathways, involves release from a cytoplasmic inhibitory protein, i kappa b, followed by translocation of the active transcription factor complex into the nucleus. we demonstrate by in vitro and in vivo methods that the recently cloned i kappa b/mad-3 interacts with both the p50 and p65 subunits of nf-kappa b.

IKK-complex (complex: IKBKB, CHUK, IKBKG) up-regulates NfKb-p65/p50 (complex) by phosphorylation.
  Evidence (PMID 15489227; Homo sapiens): Chromatographic fractionation of cell extracts allowed the identification of two distinct enzymatic activities phosphorylating ser-536. Peak 1 represents an unknown kinase, whereas peak 2 contained ikkalpha, ikkbeta, ikkepsilon, and tbk1. collectively, our results provide evidence for at least five kinases that converge on ser-536 of p65 and a novel function for this phosphorylation site in the recruitment of components of the basal transcriptional machinery to the interleukin-8 promoter.
  Evidence (PMID 19609947; Homo sapiens, HEK-293 cell): Our data suggest that the stimulation of nfkb by akt is dependent on the phosphorylation of p65 at s534, mediated by ikk (ikb kinase) alfa and beta.

IKK-complex (complex) down-regulates NFKBIA by phosphorylation at Ser32 (LLDDRHDsGLDSMKD), Ser36 (RHDSGLDsMKDEEYE).
  Evidence (PMID 9346241; Homo sapiens): We described the purification of a 900 kda protein kinase complex, the ikb kinase (ikk), that phosphorylates ikbalfa and ikbbeta at the sites that mediate their ubiquitination and degradation
  Evidence (PMID 21232017; Homo sapiens): Tak1 become activated and then phosphorilates and activates ikk2 which in turn now phosphorylates ikba, marking it for k48-ubiquitination and proteasomal degradation

IKK-complex (complex) down-regulates IKK-complex (complex) by phosphorylation.
  Evidence (PMID 10195894; Homo sapiens): Once activated, ikkbeta autophosphorylated at a carboxyl-terminal serine cluster. Such phosphorylation decreased ikk activity and may prevent prolonged activation of the inflammatory response

IKK-complex (complex) destabilizes NFKBIA by phosphorylation at Ser36 (RHDSGLDsMKDEEYE).
  Evidence (PMID 9346241; Homo sapiens, HeLa cell): We described the purification of a 900 kda protein kinase complex, the ikb kinase (ikk), that phosphorylates ikbalfa and ikbbeta at the sites that mediate their ubiquitination and degradation

RELA increases the expression of IL6 by transcriptional regulation.
  Evidence (PMID 27337441; Mus musculus, macrophage): Recent reports show that in mice the microbiome, comprising commensal microorganisms that colonize body surfaces, promotes a partial and low-grade M1-like phenotype in macrophages throughout the body, including those in lymphoid organs (119, 120). This M1-like priming of macrophages induces chromatin remodeling with increased H3K4me3 marks at Ifnb, Il6, and Tnf promoters, which is associated with increased binding of NF-κB p65, IRF3, and Pol II upon cell stimulation
  Evidence (PMID 17350185; Homo sapiens, A-549 cell): The IL-6 promoter was stimulated by NF-kB RelA protein.

RELA increases the expression of IL1B by transcriptional regulation.
  Evidence (PMID 20975042; Homo sapiens): In addition, we show that the transcription of IL1B depends on a positively acting p65/c-Rel/ikbb complex

RELA down-regulates the activity of IL1B by transcriptional regulation.
  Evidence (PMID 23667107; Mus musculus, macrophage): Early Inhibition of IL-1 beta Expression by IFN-gamma Is Mediated by Impaired Binding of NF-kappa B to the IL-1 beta Promoter but Is Independent of Nitric Oxide We report that IFN-γ suppressed bacterial RNA and LPS induced IL-1β transcription in primary murine macrophages

Genes: ATF2, CCL2, CHUK, FOS, IKBKB, IKBKG, IL1A, IL1B, IL1R1, IL1R2, IL1RAP, IL6, IRAK1, IRF3, JUN, MAP3K7, MAPK10, MAPK8, MAPK9, MYD88, NFKB1, NFKBIA, RELA, TP53, TRAF6